Pathway figure: Membrane dynamics processes in host cells that are involved in the life cycle of viral infection
Paper: Viral infection. Jonathan Barroso-González, et al. Commun Integr Biol. 2011 Jul-Aug;4(4):398-408. PMC3181506, F1

Caption: Membrane dynamics processes in host cells that are involved in the life cycle of viral infection. The schematic representation of a cell and the different intracellular membrane-compartments, constitutive or putative sites formed by viruses to accomplish their infection processes, are shown. The non-regenerative viral membrane of enveloped viruses and the dynamics cell-host membranes play an important role during early infection process, since these two opposed membranes need to fuse, either at cell-surface or in an endocytic route (clathrin-, caveolae- or pinocytosis-dependent), to promote viral entry and infection. Endocytosis is initiated at the plasma membrane and progress through early and late endosomes, where some viruses replicate and are recycled back to the plasma membrane or transported to lysosomes to complete the life cycle. In the case of HIV-1, this enveloped virus requires Arf6-membrane dynamics to efficiently fuse with plasma membrane and promote entry and infection of CD4+ T lymphocytes (Asterisk scheme and ). The non-endocytic route followed by HIV-1 during early infection is decisive to establish viral latent infection. Once inside the cell, many viruses accomplish their replication process through exploiting or modulating membrane traffic, and generating specialized compartments to assure viral survival, such as Viral Factories (VF), multivesicular bodies (MVB), double-membrane compartments, budding on plasma membrane and exosomes (it is conceivable that some viruses may actually be released as exosomes ). These membrane structures, cell-constitutive or arranged by the different viral proteins, are required for viral-gene replication, morphogenesis, export, viral maturation and release from cell-surface, and also serve to evade the immune responses against viral genomes. Viral proteins could enter the secretory pathway by co-translational translocation into the endoplasmic reticulum (ER; only a part of the perinuclear ER is shown), to be further transported from the ER to the Golgi complex in vesicles and in a coatomer protein complex (COP) II-dependent manner. Viral complexes formed inside MVBs, in communication with vesicles, mitochondria, Golgi cisternae and ER-membranes, could be transported through the Golgi network to the plasma membrane to be released as viral particles. Viral budding of enveloped viruses is mainly under the control of the activity of ESCRT-III complexes that are recruited to the site of viral release by ESCRT-I or Alix proteins that interacts with matrix viral proteins located on cell-surface.
